Organism: Homo sapiens

Regulation collected from pathway and interaction resources:
TP63 (Tumor protein 63) induces transcription of [this gene product] [ARACNe-GTEx, HTRI, HTRIdb, DoRothEA confidence D; PMID 17521434]

Intercellular roles and location: intracellular, tight junction

Target: POF1B
Identifier: Q8WVV4
Protein name: Protein POF1B